Candidate Homo sapiens genes, from OCR of the figure and alias matching: CRP, C3, C1QA, CR1, MBL2, PLG, MASP1, C1S, C4A, C5, VTN, C7, C6, C9, C2
Candidate Mus musculus genes, from OCR of the figure and alias matching: Crp, C3, H20, C1qa, Mbl2, Plg, Masp1, cir, ba, C4a, Vtn, C4bp, C7, C6, C9, C2

Caption: Schematic representation of the complement system, showing approximately 50 directly involved soluble and membrane-bound complement proteins. The complement system is activated through three different pathways: the classical, lectin, and alternative pathway. Activation of each of these proteolytic cascades leads to the cleavage of the central component complements C3 and C5. Complement factors are also active in extrinsic pathways. The multiplex MRM Complement assay targets proteins from the three main pathways, as indicated in green. Proteins indicated in orange are those that were excluded from the assay because of low abundance. Proteins indicated in red were not detectable with this method. Proteins in gray are not in the assay as they are mostly membrane bound or complexes. (For interpretation of the references to colour in this figure legend, the reader is referred to the web version of this article.)
Paper: Biosynthetic homeostasis and resilience of the complement system in health and infectious disease. Esther Willems, et al. EBioMedicine. 2019 Jul;45:303-313. PMC6642076, F1
Pathway figure: The complement system, showing approximately 50 directly involved soluble and membrane-bound complement proteins
